MNXR192787: dihydrobisanhydrobacterioruberin:acceptor 3,4-oxidoreductase

Reaction: Reduced acceptor + bisanhydrobacterioruberin = dihydrobisanhydrobacterioruberin + Acceptor
Not balanced or not checked.
Compounds:
- Reduced acceptor (MNXM1102419; keggC:C00030)
- bisanhydrobacterioruberin (MNXM147440; chebi:87121), C50H72O2, charge 0, SMILES CC(C)=CC[C@@H](/C=C/C(C)=C/C=C/C(C)=C/C=C/C(C)=C/C=C/C=C(C)/C=C/C=C(C)/C=C/C=C(C)/C=C/[C@H](CC=C(C)C)C(C)(C)O)C(C)(C)O
- dihydrobisanhydrobacterioruberin (MNXM149030; chebi:87161), C50H74O2, charge 0, SMILES CC(C)=CC[C@@H](CC/C(C)=C/C=C/C(C)=C/C=C/C(C)=C/C=C/C=C(C)/C=C/C=C(C)/C=C/C=C(C)/C=C/[C@H](CC=C(C)C)C(C)(C)O)C(C)(C)O
- Acceptor (MNXM8975; keggC:C00028)
EC numbers: 1.3.99.37 (1-hydroxy-2-isopentenylcarotenoid 3,4-desaturase)

The same reaction in each source database:
- KEGG R12709 (dihydrobisanhydrobacterioruberin:acceptor 3,4-oxidoreductase): Dihydrobisanhydrobacterioruberin + Acceptor <=> Bisanhydrobacterioruberin + Reduced acceptor
